A KEGG ortholog group

Functional classification
KEGG Orthology (KO) > Brite Hierarchies > Protein families: signaling and cellular processes > Cilium and associated proteins
Cilium and associated proteins > Primary cilia and associated proteins > MKS complex

This ortholog is transmembrane protein 17.
KEGG ortholog K19384
Symbol: TMEM17

Genes in model organisms
Homo sapiens (human): TMEM17
Mus musculus (house mouse): Tmem17
Drosophila melanogaster (fruit fly): CG15642
Caenorhabditis elegans (nematode): tmem-17
Rattus norvegicus (rat): Tmem17
Danio rerio (zebrafish): zgc:112294, tmem17

References
Chih B et al. A ciliopathy complex at the transition zone protects the cilia as a privileged membrane domain. Nat Cell Biol 14:61-72 (2012) doi:10.1038/ncb2410
